microRNA: mmu-miR-3091-5p
Species: Mus musculus
Database: miRTarBase
Content: experimentally tested microRNA to target interactions; genes are those of the organism named

Weak evidence from HITS-CLIP, PMID 21258322 (3):
Cd2bp2, Gcnt3, Slc7a14

Weak evidence from HITS-CLIP, PMID 25083871 (1):
- E2f8 (E2F transcription factor 8)
